Curated chemical-gene interactions, Comparative Toxicogenomics Database
Organism: Mesocricetus auratus

The compound results in increased expression of mRNA:
- AR (PMID 15862955)

Compound: Androgens (MeSH D000728)
